Curated chemical-gene interactions, Comparative Toxicogenomics Database
Organism: Danio rerio

Effects on cell and tissue processes:
- the compound affects embryo development, in Body Regions (PMID 34302850)
- the compound affects embryo development, in Yolk Sac (PMID 34302850)

Compound: GW 6471 (MeSH C449302)
